# Tofacitinib (USAN)
KEGG drug D09970
Also called: Tasocitinib

Properties
Formula: C16H20N6O
Exact mass: 312.1699
Mol weight: 312.37

Efficacy
Antirheumatic, Janus kinase (JAK) inhibitor

Targets
JAK1
JAK2
JAK3
TYK2

Pathways of the targets
Chemokine signaling pathway (hsa04062)
JAK-STAT signaling pathway (hsa04630)

Metabolism
Enzyme: CYP3A4; CYP2C19

Class
Anti-inflammatory
DG01985  Disease modifying anti-rheumatic drug (DMARD)
DG02020  JAK inhibitor
Metabolizing enzyme substrate
DG01639  CYP2C19 substrate
DG01633  CYP3A/CYP3A4 substrate
DG02913  CYP3A4 substrate

Classification
Anatomical Therapeutic Chemical (ATC) classification > L ANTINEOPLASTIC AND IMMUNOMODULATING AGENTS > L04 IMMUNOSUPPRESSANTS > L04A IMMUNOSUPPRESSANTS > L04AF Janus-associated kinase (JAK) inhibitors > L04AF01 Tofacitinib
Drug groups > Anti-inflammatory > DG01985  Disease modifying anti-rheumatic drug (DMARD) > DG02020  JAK inhibitor > DG00742  Tofacitinib
Drug groups > Metabolizing enzyme substrate > DG01639  CYP2C19 substrate > DG00742  Tofacitinib
Drug groups > Metabolizing enzyme substrate > DG01633  CYP3A/CYP3A4 substrate > DG02913  CYP3A4 substrate > DG00742  Tofacitinib
Target-based classification of drugs > Protein kinases > Non-receptor tyrosine kinases > JAK family > JAK1
Target-based classification of drugs > Protein kinases > Non-receptor tyrosine kinases > JAK family > JAK2
Target-based classification of drugs > Protein kinases > Non-receptor tyrosine kinases > JAK family > JAK3
Target-based classification of drugs > Protein kinases > Non-receptor tyrosine kinases > JAK family > TYK2
Drug metabolizing enzymes and transporters [br08309.html] > Drug metabolizing enzymes

Comment
Treatment of immunological disorders
ATC code: L04AF01
Chemical structure group: DG00742
Product (DG00742): D09783<JP/US>

Cross-references
CAS: 477600-75-2
PubChem: 135626691
PDB-CCD: MI1[PDBj]
LigandBox: D09970
